RPL21P39 (Homo sapiens): relations recorded in Comparative Toxicogenomics Database

RPL21P39 is affected by chloropicrin [PMID 26352163, 28476498].